MNXR164140: reaction in the MetaNetX namespace

Reaction: acetate + a [protein]-L-lysine = N(6)-acetyl-L-lysine residue + H2O
Mass and charge balanced.
EC numbers: 3.5.1

The same reaction in each source database:
- MetaCyc RXN-18952: a [protein]-N6-acetyl-L-lysine + H2O => a [protein]-L-lysine + acetate
